L-lysine biosynthesis via DAP pathway in Mycobacterium tuberculosis (strain CDC 1551 / Oshkosh)

Class: Amino-acid biosynthesis

Sub-pathway: (S)-tetrahydrodipicolinate from L-aspartate
Step 1 of 4: Aspartokinase, gene ask (MT3812), UniProt P9WPX2, EC 2.7.2.4
  L-aspartate + ATP = 4-phospho-L-aspartate + ADP [RHEA:23776]
Step 2 of 4: Aspartate-semialdehyde dehydrogenase, gene asd (MT3811), UniProt P9WNX4, EC 1.2.1.11
  L-aspartate 4-semialdehyde + phosphate + NADP(+) = 4-phospho-L-aspartate + NADPH + H(+) [RHEA:24284]
Step 3 of 4: 4-hydroxy-tetrahydrodipicolinate synthase, gene dapA (MT2823), UniProt P9WP24, EC 4.3.3.7
  L-aspartate 4-semialdehyde + pyruvate = (2S,4S)-4-hydroxy-2,3,4,5-tetrahydrodipicolinate + H2O + H(+) [RHEA:34171]
  Location: Cytoplasm
  Evidence for the pathway: by sequence model
Step 4 of 4: 4-hydroxy-tetrahydrodipicolinate reductase, gene dapB (MT2843), UniProt P9WP22, EC 1.17.1.8
  (S)-2,3,4,5-tetrahydrodipicolinate + NAD(+) + H2O = (2S,4S)-4-hydroxy-2,3,4,5-tetrahydrodipicolinate + NADH + H(+) [RHEA:35323]
  (S)-2,3,4,5-tetrahydrodipicolinate + NADP(+) + H2O = (2S,4S)-4-hydroxy-2,3,4,5-tetrahydrodipicolinate + NADPH + H(+) [RHEA:35331]
  Location: Cytoplasm
  Function: Catalyzes the conversion of 4-hydroxy-tetrahydrodipicolinate (HTPA) to tetrahydrodipicolinate.
  Evidence for the pathway: by sequence model

Sub-pathway: LL-2,6-diaminopimelate from (S)-tetrahydrodipicolinate (succinylase route)
Step 1 of 3: 2,3,4,5-tetrahydropyridine-2,6-dicarboxylate N-succinyltransferase, gene dapD (MT1239), UniProt P9WP20, EC 2.3.1.117
  (S)-2,3,4,5-tetrahydrodipicolinate + succinyl-CoA + H2O = (S)-2-succinylamino-6-oxoheptanedioate + CoA [RHEA:17325]
  Location: Cytoplasm
  Function: Catalyzes the conversion of the cyclic tetrahydrodipicolinate (THDP) into the acyclic N-succinyl-L-2-amino-6-oxopimelate using succinyl-CoA.
Step 2 of 3: Probable N-succinyldiaminopimelate aminotransferase DapC, gene dapC (MT0881), UniProt P9WPZ4, EC 2.6.1.17
  N-succinyl-(2S,6S)-2,6-diaminopimelate + 2-oxoglutarate = (S)-2-succinylamino-6-oxoheptanedioate + L-glutamate [RHEA:11960]
  Cofactors: pyridoxal 5'-phosphate
  Location: Cytoplasm
Step 3 of 3: Putative succinyl-diaminopimelate desuccinylase DapE, gene dapE (MT1240), UniProt P9WHS8, EC 3.5.1.18
  N-succinyl-(2S,6S)-2,6-diaminopimelate + H2O = (2S,6S)-2,6-diaminopimelate + succinate [RHEA:22608]
  Cofactors: Zn(2+), Co(2+)
  Function: Catalyzes the hydrolysis of N-succinyl-L,L-diaminopimelic acid (SDAP), forming succinate and LL-2,6-diaminoheptanedioate (DAP), an intermediate involved in the bacterial biosynthesis of lysine and meso-diaminopimelic acid.

Sub-pathway: DL-2,6-diaminopimelate from LL-2,6-diaminopimelate
Step 1 of 1: Diaminopimelate epimerase, gene dapF (MT2798), UniProt P9WP18, EC 5.1.1.7
  (2S,6S)-2,6-diaminopimelate = meso-2,6-diaminopimelate [RHEA:15393]
  Location: Cytoplasm
  Evidence for the pathway: by sequence model

Sub-pathway: L-lysine from DL-2,6-diaminopimelate
Step 1 of 1: Diaminopimelate decarboxylase, gene lysA (MT1332), UniProt P9WIU6, EC 4.1.1.20
  meso-2,6-diaminopimelate + H(+) = L-lysine + CO2 [RHEA:15101]
  Cofactors: pyridoxal 5'-phosphate
  Function: Specifically catalyzes the decarboxylation of meso-diaminopimelate (meso-DAP) to L-lysine.
